Pathway: glycerophospholipid metabolism
Organism: Nitrosomonas eutropha (strain DSM 101675 / C91 / Nm57)

Class: Membrane lipid metabolism

Member: Glycerol-3-phosphate dehydrogenase [NAD(P)+], gene gpsA (Neut_0660), UniProt Q0AIA0, EC 1.1.1.94
  dihydroxyacetone phosphate + NADH + H(+) => sn-glycerol 3-phosphate + NAD(+) [RHEA:11092]
  dihydroxyacetone phosphate + NADPH + H(+) => sn-glycerol 3-phosphate + NADP(+) [RHEA:11096]
  Location: Cytoplasm
  Evidence for the pathway: by sequence model
